GDP-6-deoxy-D-altro-heptose biosynthesis in Streptomyces coelicolor A3(2)
Subsystem of Sco-GEM, a genome-scale metabolic model of Streptomyces coelicolor A3(2). It holds 1 reaction and 1 gene.
The model file names no subsystems; reactions are grouped by the subsystem or pathway that their identifiers have in BiGG, VMH, KEGG or MetaCyc, so a group may be only a fragment of its pathway.

reaction | equation | compartment | EC | gene rule | PMID
GDP64HRD: GDP-6-deoxy-4-keto-D-lyxo-heptose 4-reductase | Hydrogen-donor + GDP-6-deoxy-4-keto-D-lyxo-heptose + H+ -> Hydrogen-acceptor + GDP-6-deoxy-D-manno-heptose | cytoplasm | - | G_SCO0395 [SCO0395] | -